Pathway: glycine biosynthesis
Organism: Leuconostoc citreum (strain KM20)

Class: Amino-acid biosynthesis

Sub-pathway: glycine from L-serine
Step 1 of 1: Serine hydroxymethyltransferase, gene glyA (LCK_00725), UniProt B1MYF5, EC 2.1.2.1
  (6R)-5,10-methylene-5,6,7,8-tetrahydrofolate + glycine + H2O = (6S)-5,6,7,8-tetrahydrofolate + L-serine [RHEA:15481]
  Cofactors: pyridoxal 5'-phosphate
  Location: Cytoplasm
  Evidence for the pathway: by sequence model
